SN-38G (cpd08230) in ModelSEED biochemistry

formula C28H27N2O11, charge -1, mass 567.0; SMILES CCc1c2c(nc3ccc(O[C@@H]4O[C@H](C(=O)[O-])[C@@H](O)[C@H](O)[C@H]4O)cc13)-c1cc3c(c(=O)n1C2)COC(=O)[C@]3(O)CC; InChIKey SSJQVDUAKDRWTA-CAYKMONMSA-M

Synonyms: SN-38 O-beta-D-glucuronide; SN38 glucuronide

KEGG C11376; MetaCyc CPD0-2376; ChEBI 149482

Formed in:
- UDPglucuronate + SN-38 => UDP + H+ + SN-38G (rxn11787, EC 2.4.1.17)
- Glucuronate + SN-38 => H2O + SN-38G (rxn11788, EC 3.2.1.31)
- beta-D-Glucuronic acid + SN-38 => H2O + SN-38G (rxn15727, EC 3.2.1.31)